undecaprenyl phosphate-4-amino-4-deoxy-L-arabinose (cpd15576) in ModelSEED biochemistry

formula C60H100NO7P, charge 0, mass 977.0

BiGG uLa4n

Formed in:
- undecaprenyl phosphate-4-amino-4-deoxy-L-arabinose [inside] <=> undecaprenyl phosphate-4-amino-4-deoxy-L-arabinose [outside] (rxn09357)
- H2O + undecaprenyl phosphate-4-amino-4-formyl-L-arabinose <=> Formate + undecaprenyl phosphate-4-amino-4-deoxy-L-arabinose (rxn09363)
- UDP-L-Ara4N + di-trans,poly-cis-Undecaprenyl phosphate <=> UDP + undecaprenyl phosphate-4-amino-4-deoxy-L-arabinose (rxn30539)
Consumed in:
- core oligosaccharide lipid A + undecaprenyl phosphate-4-amino-4-deoxy-L-arabinose <=> 2 H+ + Undecaprenylphosphate + 4-Amino-4-deoxy-L-arabinose modified core oligosaccharide lipid A (rxn08772)
- 2 ATP + 2 UDP-glucose + UDP-N-acetylglucosamine + 2 UDP-galactose + kdo2-lipid a + 3 ADP-L-glycero-D-manno-heptose + undecaprenyl phosphate-4-amino-4-deoxy-L-arabinose + 0.04 Phosphatidylethanolamine (S. typhimurium) <=> 5 ADP + 5 UDP + 9 H+ + di-trans,poly-cis-Undecaprenyl phosphate + 0.04 1,2 diacylglycerol (S. typhimurium) + lipopolysaccharide core in salmonella (rxn30492)